Relations of Homo sapiens NCR3 in Comparative Toxicogenomics Database, through Pathway Commons
This database curates links between chemicals and genes. Its gene-to-gene pairs are inferred by rule, often only because both genes are linked to the same chemical, so the cited papers may not show a direct effect.

NCR3 has its expression controlled by IL15; IL2.
NCR3 is affected by (+)-catechin [PMID 24763279]; Zinc deficiency [PMID 18356318]; acrylamide [PMID 32763439]; all-trans-retinoic acid [PMID 17107666]; benzo[a]pyrene [PMID 27901495]; bisphenol A [PMID 31601247]; cyclosporin A [PMID 20736080]; diuron [PMID 35967413]; ethylparaben [PMID 37690743]; mycophenolic acid [PMID 20736080]; paracetamol [PMID 26690555]; tacrolimus hydrate [PMID 20736080].